precorrin isomerase CobH (cobH, PA2905); also called cbiC

Organism: Pseudomonas aeruginosa PAO1
Location: Cytoplasmic
General function: cofactor biosynthetic process, cobalamin biosynthetic process

Reactions
precorrin-8x + H+ => hydrogenobyrinate

Gene Ontology
Process: cofactor biosynthetic process; cobalamin biosynthetic process